Automatic matches of the figure's words to Homo sapiens gene names (unchecked): CTD, NLRP3, NWD2, PRD, MAVS

Caption: Functional prions in immune signaling. In mammals, receptors such as RIG-I and NLRP3 induce the prion conversion of their respective adaptors MAVS and ASC, which then rapidly polymerize leading to protective cytokine secretion and cell death. In filamentous fungi, a homologous pathway depends on the NWD2 protein, which likely converts the downstream HET-S/s protein into a prion to induce cell death. The fungal NWD2/HET-S/s pathway shares remarkable similarities to the mammalian NLRP3/ASC inflammasome in function and organization. Abbreviations: ASC, apoptosis-associated speck-like protein containing a caspase activation and recruitment domain; CARD, caspase activation and recruitment domain; CTD, C-terminal domain; LLR, leucine-rich repeat; MAVS, mitochondrial antiviral signalling; NLRP3, NLR family, pyrin domain containing 3; RIG-I, retinoic acid-inducible gene I.
Paper: Prion-like polymerization as a signaling mechanism. Xin Cai, et al. Trends Immunol. 2014 Dec;35(12):622-630. PMC4429004, F4
Pathway figure: Functional prions in immune signaling
